Reaction: H+ + NADPH + L-Erythrulose <-> NADP+ + Erythritol (SABIO-RK)

Caenorhabditis elegans: L-xylulose reductase (EC 1.1.1.10), dhs-21 (Q21929). Source: DHS-21, a dicarbonyl/L-xylulose reductase (DCXR) ortholog, regulates longevity and reproduction in Caenorhabditis elegans (PMID 21477590).
  NADPH + L-Erythrulose + H+ => Erythritol + NADP+; recombinant; pH 7; concentration(NADPH) 0.0001 M, Km(L-Erythrulose) 0.00017 M, concentration(L-Erythrulose) 2e-05 to 0.008 M, kcat/Km(L-Erythrulose) 1.903e+04 M^-1 s^-1, kcat 3.32 s^-1
Cavia porcellus: L-xylulose reductase (EC 1.1.1.10), DCXR (Q920N9). Source: Molecular characterization of mammalian dicarbonyl/L-xylulose reductase and its localization in kidney (PMID 11882650).
  L-Erythrulose + H+ + NADPH => NADP+ + Erythritol; tissue kidney; recombinant; pH 7, 25 °C; kcat/Km(L-Erythrulose) 1.2e+04 M^-1 s^-1, Km(L-Erythrulose) 0.002 M, kcat 24 s^-1
Homo sapiens: L-xylulose reductase (EC 1.1.1.10), DCXR (Q7Z4W1). Source: Molecular characterization of mammalian dicarbonyl/L-xylulose reductase and its localization in kidney (PMID 11882650).
  L-Erythrulose + H+ + NADPH => Erythritol + NADP+; tissue kidney; recombinant; pH 7, 25 °C; Km(L-Erythrulose) 0.0025 M, kcat/Km(L-Erythrulose) 240 M^-1 s^-1, kcat 0.6 s^-1
Mesocricetus auratus: L-xylulose reductase (EC 1.1.1.10), DCXR (Q91XV4). Source: Molecular characterization of mammalian dicarbonyl/L-xylulose reductase and its localization in kidney (PMID 11882650).
  L-Erythrulose + NADPH + H+ => NADP+ + Erythritol; tissue kidney; recombinant; pH 7, 25 °C; kcat 25 s^-1, Km(L-Erythrulose) 0.0029 M, kcat/Km(L-Erythrulose) 8600 M^-1 s^-1
Rattus norvegicus: L-xylulose reductase (EC 1.1.1.10), Dcxr (Q920P0). Source: Molecular characterization of mammalian dicarbonyl/L-xylulose reductase and its localization in kidney (PMID 11882650).
  L-Erythrulose + H+ + NADPH => NADP+ + Erythritol; tissue kidney; recombinant; pH 7, 25 °C; kcat/Km(L-Erythrulose) 4500 M^-1 s^-1, Km(L-Erythrulose) 0.0055 M, kcat 25 s^-1